# 3,6-Dimethoxyestra-1,3,5(10),6,8-pentaene-17beta-carboxylic acid methyl ester
KEGG compound C15030

[Properties]
  Formula: C22H26O4
  Exact mass: 354.1831
  Mol weight: 354.4394

[Cross-references]
  PubChem: 17396027
  ChEBI: 79552
  NIKKAJI: J2.791.708I
